New Insights into [FeFe] Hydrogenase Activation and Maturase Function
New Insights into [FeFe] Hydrogenase Activation and Maturase Function. Jon M. Kuchenreuther, et al. PLoS One. 2012;7(9):e45850. PMC3457958, F3

Blue arrows indicate the steps directly associated with the synthesis and translocation of the [2Fe]H subcluster. The H-cluster CO and CN– ligands, and possibly the DTMX bridge, are generated from tyrosine during HydG-catalyzed radical SAM chemistry. These adducts are assembled onto a HydG-bound [4Fe–4S] cluster to form HydG-co, a [2Fe]H subcluster precursor. HydG transfers this precursor to HydF in a process during which HydF-catalyzed GTP hydrolysis may cause a conformational change that facilitates the interaction of HydF with HydG and/or HydE in order to acquire HydG-co. HydF then inserts the [2Fe]H precursor into the hydrogenase apoprotein, resulting in the maturation of active [FeFe] hydrogenase. We hypothesize that by utilizing electrons derived from radical SAM chemistry, HydE assists with [2Fe]H precursor transfer amongst HydG, HydF, and the hydrogenase apoprotein. Following the transfer of HydG-co to HydF, the HydG CTD [4Fe–4S] cluster scaffold is likely reconstituted by the host cell ISC machinery. Ball-and-stick representations of the H-cluster and its precursors are depicted with the following color scheme: Fe, brown; S, yellow; C, gray; O, red; N, blue; unknown atom (X), magenta.
